IFITM1: innate immunity interactions
Curated in InnateDB. Organism: Homo sapiens.

- IFITM1 interacts with IRF9 (physical association; IFITM1 dna). chromatin immunoprecipitation assays, epithelial cell, adrenocortical carcinoma cell, PMID 16195385
- IFITM1 interacts with SMARCA4 (physical association; IFITM1 dna). chromatin immunoprecipitation assays, fibrosarcoma cell line, PMID 12244326; chromatin immunoprecipitation assays, epithelial cell, cervical cancer cell line, PMID 17182572
- IFITM1 interacts with STAT1 (physical association; IFITM1 dna). chromatin immunoprecipitation assays, epithelial cell, adrenocortical carcinoma cell, PMID 16195385; chromatin immunoprecipitation assay, epithelial cell, breast adenocarcinoma cell line, PMID 23386060
- IFITM1 interacts with STAT2 (physical association; IFITM1 dna). chromatin immunoprecipitation assays, epithelial cell, adrenocortical carcinoma cell, PMID 16195385; chromatin immunoprecipitation assays, fibrosarcoma cell line, PMID 12244326